MNXR171180: reaction in the MetaNetX namespace

Reaction: diphosphate (MNXM11) + H(+) (MNXM1) + 5-methyl-UMP (MNXM87343) = 5-methyl-UTP (MNXM737487) + H2O (WATER)
Mass and charge balanced.

The same reaction in each source database:
- Rhea 58736: 5-methyl-UTP + H2O = 5-methyl-UMP + diphosphate + H(+)
